A human signalling or metabolic network element (an asterisk marks a variant)

Definition:
(NECTIN1,NECL1/2/3/4) == NECL1 -> (MPP3,PALS2,EPB41L3,EPB41L1) -> (ACTB,ACTG1)

Steps:
(1) (NECTIN1,NECL1/2/3/4) ((NECTIN1, (CADM3, CADM1, CADM2, CADM4))) forms a complex with NECL1 (CADM3).
(2) NECL1 activates (MPP3,PALS2,EPB41L3,EPB41L1).
(3) (MPP3,PALS2,EPB41L3,EPB41L1) activates (ACTB,ACTG1).

Genes:
NECTIN1; nectin cell adhesion molecule 1 (GeneID 5818)
CADM3; cell adhesion molecule 3 (GeneID 57863)
CADM1; cell adhesion molecule 1 (GeneID 23705)
CADM2; cell adhesion molecule 2 (GeneID 253559)
CADM4; cell adhesion molecule 4 (GeneID 199731)
MPP3; MAGUK p55 scaffold protein 3 (GeneID 4356)
PALS2; protein associated with LIN7 2, MAGUK p55 family member (GeneID 51678)
EPB41L3; erythrocyte membrane protein band 4.1 like 3 (GeneID 23136)
EPB41L1; erythrocyte membrane protein band 4.1 like 1 (GeneID 2036)
ACTB; actin beta (GeneID 60)
ACTG1; actin gamma 1 (GeneID 71)

Name of this network: NECL1 interactions
KEGG network element N01953, Homo sapiens
Type: Reference

Network maps:
IgSF CAM signaling (nt06546)

Pathways:
IGSF CAM signaling (hsa04517)

References:
Hermans D et al. Nectins and Nectin-like molecules drive vascular development and barrier function. Angiogenesis 26:349-362 (2023) doi:10.1007/s10456-023-09871-y
de Agustin-Duran D et al. Stick around: Cell-Cell Adhesion Molecules during Neocortical Development. Cells 10:cells10010118 (2021) doi:10.3390/cells10010118
Dong X et al. Crystal structure of the V domain of human Nectin-like molecule-1/Syncam3/Tsll1/Igsf4b, a neural tissue-specific immunoglobulin-like  cell-cell adhesion molecule. J Biol Chem 281:10610-7 (2006) doi:10.1074/jbc.M513459200
